Pathway figure: Mechanism of Lipopolysaccharide Escaping the Intestinal Barrier in Megalobrama amblycephala Fed a High-Fat Diet
Paper: The Mechanism of Lipopolysaccharide Escaping the Intestinal Barrier in Megalobrama amblycephala Fed a High-Fat Diet. Yong-Jun Dai, et al. Front Nutr. 2022;9:853409. PMC9023073, F7
Candidate Homo sapiens genes, from OCR of the figure and alias matching: GPR78, CD36, MUC2

Caption: A schematic diagram shows key molecular pathways involved in the penetration of LPS induced by high-fat diet. Consumption of high-fat diets increases the penetration of LPS, which induces low-grade chronic inflammation; Consumption of high-fat diets inhibit the secretion of MUC2 by activating the IRE1/XPB-1 signaling pathway in goblet cells; Fatty acids assist in the cellular internalization of LPS and then activate its intracellular signaling pathway depending on CD36 in intestinal epithelial cells.
